Caption: A schematic overview of the Notch signaling pathway showing the proteolytic events. During maturation and transport of the receptor to the membrane Notch gets cleaved in the Golgi system at Site-1 (S1) by a furin-like convertase, resulting in a heterodimeric transmembrane receptor. At the cell surface in the absence of ligand the receptor is proteolysis-resistant. Only upon binding of ligand, inducing a substantial conformational change, the metalloprotease ADAM10 is able to cleave Notch at the newly exposed Site-2 (S2). This sheds off the NECD which can be transendocytosed into the ligand-expressing cell. On the receptor-expressing cell S2 cleavage results in a NEXT fragment that either is directly cleaved at the membrane at Val1744 (NICD-V) by the γ-secretase complex, or NEXT is internalized and processed in endocytic compartments by γ-secretase at Ser1747 (NICD-S). NICD translocates to the nucleus where it participates in a co-activator complex binding to CSL and starts target gene transcription. An additional cleavage at Site-4 (S4) is mediated by the γ-secretase in the centre of the transmembrane domain resulting in the N fragment, probably meant to clear residual Notch fragments from the membrane.
Paper: Proteolytic Cleavage of Notch: “HIT and RUN”. G. van Tetering, et al. Curr Mol Med. ;11(4):255-269. PMC4050734, F1
Pathway figure: Proteolytic Cleavage of Notch: “HIT and RUN”
